# hsa-miR-4698

Organism: Mus musculus
Source: miRTarBase
Content: experimentally tested microRNA to target interactions; genes are those of the organism named

Weak evidence from HITS-CLIP聽, PMID 24038734 (2):
- Dis3 (DIS3 homolog, exosome endoribonuclease and 3'-5' exoribonuclease)
- Rab1a (RAB1A, member RAS oncogene family)
